Ortholog: gasdermin-A
KEGG ortholog K22141
Symbol: GSDMA

[Functional classification]
  KEGG Orthology (KO) > Brite Hierarchies > Protein families: signaling and cellular processes > Transporters
  Transporters > Other transporters > Pores ion channels

[Genes in model organisms]
  Homo sapiens (human): GSDMA
  Mus musculus (house mouse): Gsdma3, Gsdma, Gsdma2
  Rattus norvegicus (rat): Gsdmdl1, Gsdma

[Cross-references]
  TC: 1.C.123.1.2

[References]
  Ding J et al. Pore-forming activity and structural autoinhibition of the gasdermin family. Nature 535:111-6 (2016) doi:10.1038/nature18590
